bmp4 (ZFIN:ZDB-GENE-980528-2059)
GO-CAM causal activity model. Organism: Danio rerio.

Annotated activities:
- bmp4 acts causally upstream of or within dorsal/ventral pattern formation [PMID 22031546]
- bmp4 acts causally upstream of or within positive regulation of BMP signaling pathway [PMID 26341094]
- bmp4 acts causally upstream of or within BMP signaling pathway (part of mesodermal cell fate specification) [PMID 18948415]
- bmp4 acts causally upstream of or within heart looping [PMID 9334285]
- bmp4 acts causally upstream of or within determination of pancreatic left/right asymmetry [PMID 21937597]
- bmp4 acts causally upstream of or within embryonic hemopoiesis [PMID 15572152]
- bmp4 acts causally upstream of or within determination of ventral identity [PMID 9409664]
- bmp4 acts causally upstream of or within heart jogging [PMID 18267096]
- bmp4 acts causally upstream of or within notochord development [PMID 18948415]
- bmp4 acts causally upstream of or within determination of left/right symmetry [PMID 17395172]
- bmp4 acts causally upstream of or within negative regulation of endodermal cell fate specification [PMID 16672336]
- bmp4 acts causally upstream of or within embryonic anal fin morphogenesis [PMID 21937597]
- bmp4 acts causally upstream of or within notochord cell differentiation [PMID 18948415]
- bmp4 acts causally upstream of or within heart development [PMID 14595833]
- bmp4 acts causally upstream of or within cell fate commitment [PMID 12879074]
- bmp4 acts causally upstream of or within determination of liver left/right asymmetry [PMID 21937597]
- bmp4 acts causally upstream of or within BMP signaling pathway (part of heart jogging) [PMID 9334285]
- bmp4 acts causally upstream of or within mesoderm formation [PMID 15240553]
- bmp4 acts causally upstream of or within determination of heart left/right asymmetry [PMID 21937597]
- bmp4 acts causally upstream of or within proepicardium development [PMID 20413782]
- bmp4 acts causally upstream of or within BMP signaling pathway (part of heart development) [PMID 21896629]
- bmp4 acts causally upstream of or within pronephros development [PMID 18305125]
- bmp4 acts causally upstream of or within digestive tract development [PMID 22609551]
- bmp4 acts causally upstream of or within cloaca development [PMID 21937597]
- bmp4 acts causally upstream of or within positive regulation of cell population proliferation [PMID 18948415]